Pathway figure: Review of granulocyte colony-stimulating factor receptor signaling and regulation with implications for cancer
Paper: A review of granulocyte colony-stimulating factor receptor signaling and regulation with implications for cancer. Sungjin David Park, et al. Front Oncol. 2022;12:932608. PMC9402976, F3

Caption: STAT3 Activation Mechanisms. Adapted from “Cytokine Signaling through the JAK-STAT Pathway”, by BioRender.com (2022). Retrieved from https://app.biorender.com/biorender-templates.
